Colloid
Type: phenotype
Organism: Homo sapiens
Identifier: SIGNOR-PH185

Curated causal relations that act on it:
TG (Thyroglobulin) up-regulates Colloid (phenotype) (indirect).
  Evidence (PMID 24251883; Homo sapiens): The thyroid gland is unique among endocrine glands in storing its principle hormonal product—the two very small thyroid hormones (TH)—as components of a 1000-fold larger precursor—thyroglobulin (Tg)—that is secreted and stored in the colloid, outside of the thyroid cell. Moreover, the thyroid cell is part of a layer of similar cells—the thyroid follicular epithelium—that completely encloses the secreted Tg and segregates it from the circulation.